Reaction: 4-(2-Aminophenyl)-2,4-dioxobutanoate <=> 4-Hydroxy-2-quinolinecarboxylic acid + H2O
KEGG reaction R03445

[Equation]
4-(2-Aminophenyl)-2,4-dioxobutanoate <=> 4-Hydroxy-2-quinolinecarboxylic acid + H2O

[Compounds]
* H2O (C00001, H2O)
* 4-(2-Aminophenyl)-2,4-dioxobutanoate (C01252, C10H9NO4)
* 4-Hydroxy-2-quinolinecarboxylic acid (C01717, C10H7NO3)

[Substrate-product pairs]
* 4-(2-Aminophenyl)-2,4-dioxobutanoate / 4-Hydroxy-2-quinolinecarboxylic acid (RC00930)

[Pathways]
* Tryptophan metabolism (map00380)
* Metabolic pathways (map01100)

[Enzymes]
* kynurenine---glyoxylate transaminase (EC 2.6.1.63)
* kynurenine---oxoglutarate transaminase (EC 2.6.1.7)

[Comment]
* spontaneous
* the second step of two-step reaction (see R12688, R01956+R03445 / R12692, R01957+R03445)

[Cross-references]
* RHEA: 42455
